MNXR180709: acyl-CoA: diacylglycerol acyltransferase (18:1(11Z))

Reaction: 1,2-Diacyl-sn-glycerol (1-hexadecanoyl,2-(11Z)-octadecenoyl, 16:0/18:1(11Z)) (MNXM145578) + (11Z)-octadecenoyl-CoA (MNXM728520) = CoA (MNXM727276) + Triacylglycerol (16:0/18:1(11Z)/18:1(11Z)) (MNXM728751)
Not balanced or not checked.

The same reaction in each source database:
- ModelSEED rxn34801 (acyl-CoA: diacylglycerol acyltransferase (18:1(11Z)); R_ACOADAGAT16018111Z18111Z): 1,2-Diacyl-sn-glycerol (1-hexadecanoyl,2-(11Z)-octadecenoyl, 16:0/18:1(11Z)) + (11Z)-octadecenoyl-coa = CoA + Triacylglycerol (16:0/18:1(11Z)/18:1(11Z))
